Models of TaNPR1‐induced resistance and the potential role of TaNPR1 proteins during wheat–rust interactions
A new mode of NPR1 action via an NB‐ARC–NPR1 fusion protein negatively regulates the defence response in wheat to stem rust pathogen. Xiaojing Wang, et al. New Phytol. 2020 Nov;228(3):959-972. PMC7589253, F6

Models of TaNPR1‐induced resistance and the potential role of TaNPR1 proteins during wheat–rust interactions. (a) Model of resistance conferred by NPR1‐dependent detection in an R protein complex by a pair of head‐to‐head NB‐ARC genes. In wild‐type during the absence of rust, the two NB‐ARC genes fold together in an inactive formation. In the presence of a rust pathogen, one of the NB‐ARC loci produces an isoform protein containing NPR1 as a decoy. Two types of R protein complexes will be formed. If rust secretes an effector to attack TaNPR1, the decoy NPR1 could be mistakenly attacked, and then the NPR1‐decoy R protein complex will change to an active formation to induce a defence response. More NB‐NPR1 isoform will be produced to distract the NPR1‐attacking effector. In a mutant in which a mutation results in a change in the R protein complex to an active formation, the defence response is activated by the mutation. The mutant will be resistant to all rusts, except ones that have effectors to suppress other components of the defence signalling pathway. (b) During wheat–rust interactions, rust pathogens may apply invasion strategies that target or not target TaG3NPR1 (shown as Yes or No, respectively, on the figure). Without an ineffective detection system or compromised components for inducing defence signals, wheat will be susceptible to the pathogens. Resistant wheat in the ‘Yes’ group of rusts may use TaNPR1 as a decoy (e.g. Ta7ANPR1) in detection and have an alternative pathway to bypass TaNPR1 once the integrity of the NPR1 is compromised by the pathogens. Resistant wheat in the ‘No’ group of rusts may use either NPR1‐independent (e.g. Sr33) or NPR1‐dependent signalling through TaG3NPR1. Whether defence signalling could be transduced by both NPR1‐dependent or NPRI‐independent pathways is still a question to be resolved.
